Enzyme: lysine 2,3-aminomutase
EC 5.4.3.2
Class: Isomerases > Intramolecular transferases > Transferring amino groups
Systematic name: L-lysine 2,3-aminomutase

Reaction:
  L-lysine = (3S)-3,6-diaminohexanoate

Reactions in KEGG:
  L-Lysine <=> (3S)-3,6-Diaminohexanoate (R00461)

Substrates:
  L-lysine

Products:
  (3S)-3,6-diaminohexanoate

Pathways:
  Lysine degradation (map00310)
  Metabolic pathways (map01100)

Comment:
  This enzyme is a member of the 'AdoMet radical' (radical SAM) family. It contains pyridoxal phosphate and a [4Fe-4S] cluster and binds an exchangeable S-adenosyl-L-methionine molecule. Activity in vitro requires a strong reductant such as dithionite and strictly anaerobic conditions. A 5'-deoxyadenosyl radical is generated during the reaction cycle by reductive cleavage of S-adenosyl-L-methionine, mediated by the iron-sulfur cluster. S-adenosyl-L-methionine is regenerated at the end of the reaction.

Orthologs:
  lysine 2,3-aminomutase (kamA, K01843)

History:
  EC 5.4.3.2 created 1972

References:
  Zappia V and Barker HA. Studies on lysine-2,3-aminomutase. Subunit structure and sulfhydryl groups. Biochim Biophys Acta 207:505-13 (1970) PMID:5452674
  Aberhart DJ et al. Stereochemistry of lysine 2,3-aminomutase. J Am Chem Soc 103:6750-6752 (1981)
  Frey PA. Lysine 2,3-aminomutase: is adenosylmethionine a poor man's adenosylcobalamin? FASEB J 7:662-70 (1993) PMID:8500691
  Lieder KW et al. S-Adenosylmethionine-dependent reduction of lysine 2,3-aminomutase and observation of the catalytically functional iron-sulfur centers by electron paramagnetic resonance. Biochemistry 37:2578-85 (1998) PMID:9485408
  Lepore BW et al. The x-ray crystal structure of lysine-2,3-aminomutase from Clostridium subterminale. Proc Natl Acad Sci U S A 102:13819-24 (2005) PMID:16166264
  Frey PA and Reed GH. Pyridoxal-5'-phosphate as the catalyst for radical isomerization in reactions of  PLP-dependent aminomutases. Biochim Biophys Acta 1814:1548-57 (2011) PMID:21435400
